# Solute carrier family 5 (Sodium-dependent vitamin transporter), member 6 (gene SLC5A6, UniProt A1L530, BMDBP02277)

Organism: Bos taurus
Type: enzyme
General function: Amino acid transport and metabolism

## Associated metabolites
Sodium